Target: TMEM171
Organism: Homo sapiens
Identifier: Q8WVE6
Protein name: Transmembrane protein 171

Regulation collected from pathway and interaction resources:
- AR (Androgen receptor) regulates transcription of TMEM171 [HTRIdb; PMID 20610535]

Intercellular roles and location: cell surface, transmembrane